Lineage specific differentiation for MSCs in an exquisitely coordinated process with critical regulators and indicators are shown
TGF-β/BMP signaling and other molecular events: regulation of osteoblastogenesis and bone formation. Md Shaifur Rahman, et al. Bone Res. 2015;3:15005. PMC4472151, F5

Schematic representation of lineage specific differentiation for MSCs in an exquisitely coordinated process with critical regulators and indicators are shown. This picture also highlights the different modes of cross-talk between TGF-β/BMP signaling and the major signaling pathways of MAPK, Wnt, Hh, Notch, and FGF in which Runx2 is a key transcriptional regulator of osteoblast differentiation and bone formation. (a) TAK1 signaling pathway regulates bone formation. Following BMP induction, MAPK pathways converge at the Runx2 and Dlx5 gene to control PMC differentiation. FGF stimulated TAK1 has been shown to increase ALP protein levels without changing Ocn and mRNA levels in the proliferation and differentiation of osteoblastic precursors. FGF may influence osteoblastogenesis at least partially through Runx2 modulation. FGF-2/EGF and BMP2 appear to be reciprocally regulated in osteoblasts, contributing to the balance of interacting signaling pathways in bone development and homeostasis. (b) BMP pathway, with their corresponding Smad proteins, and inhibitory proteins I-Smads (Smad6/7) and Smurf1 (Smad ubiquitination regulatory factor-1). Activated Smad regulates expression of transcriptional factors and transcriptional co-activators (Dlx5, Runx2 and Osx). Dlx5 the initial target of activated R-Smad which regulates Osx and Runx2/Cbfα1 to regulate osteoblast differentiation while Msx2 stimulates cell proliferation in a co-ordinatation with Shh. Ihh, Shh and BMP appear to be inter regulated in bone development. Osteoblasts specific markers, including the early osteogenic marker alkaline phosphatase (ALP), type I collagen, the late osteogenic markers osteocalcin (Oc) and osteopontin (Op), connective tissue growth factor (CTGF), inhibitor of DNA binding (Id) and CBFα1/Runx2. BMP2 exhibited increased mineralization by lime mineralization protein (LMP) and bone sialoprotein (BSP). Upon BMP9 stimulation of MSCs, CTGF was among the most up- regulated genes, especially during early stages of differentiation. Smurf1 targets type I BMP receptors and recognize bone-specific Runx2. Tob, Hox transcription factors inhibit BMP signaling as part of the negative feedback circuit. Ski onco-protein also can block BMP signaling. (c) Hedgehog-induced osteoblastogenesis occurs through Runx2. Hh binds cell surface receptor patched to relieve patched mediated suppression of Smoothened (Smo). Then Smo activate to stabilize the transcription factor Gli2, which induces transcription of Gli1 and other Hh target genes. Ihh signaling is required for early osteoblastogenesis, likely through modulation of Runx2, Osx, and ALP. And, Ihh and BMP2 appear to be reciprocally regulated in osteoblasts, contributing to the balance of interacting signaling pathways. (d) Notch signaling is important for MSC differentiation into osteoblasts. When Notch interacts with membrane bound ligands delta or jagged on the surface of neighboring cells, the Notch receptor liberating the notch intracellular domain (NICD) which binds to CSL. CSL then recruits the co-activator mastermind-like (MAML) for transcription of Hey/Hes to inhibit Runx2. In addition, NICD can interact directly with Runx2 protein to repress terminal osteoblastic differentiation. Signaling can also regulate either Smad dependent BMP signaling or Wnt-induced osteogenesis through the up-regulation of RANKL and OPG, indicating the cross-talk between osteoblasts and osteoclasts could be mediated by Notch signaling. (e) PTH binding activates PTH1R to stimulate several downstream effectors. Transcriptional factor cAMP response element binding protein (CREB) mediates PTH signaling in osteoblasts. (f) Canonical Wnt/β-catenin pathway increases bone mass through a number of mechanisms including renewal of stem cells, stimulation of preosteoblast replication, induction of osteoblastogenesis, and inhibition of osteoblast and osteocyte apoptosis. Upon intracellular accumulation of β-catenin, and enter into nucleus to interact with the transcription factor T-cell factor/lymphoid enhancer factor (TCF/LEF) for expressing of bone lineage genes such as Dlx5 and Osx. Wnt has also been linked to Runx2. Runx2 gene promoter contains a Wnt-responsive TCF regulatory element, and both β-catenin and TCF1 are recruited to the Runx2 locus. Wnt signaling and LRP5/6 coreceptor activity can be blocked by the sclerostin (SOST) and Dickkopf (Dkk), leading to a decrease in bone mass. Increasing the ratio of osteoprotegerin (OPG) to RANKL, β-catenin represses osteoclastogenesis. BMPRIA signaling upregulates Sost expression primarily through Smad-dependent signaling, while it upregulates DKK1 through Smad-dependent and non-Smad-dependent signaling. Chibby (Cby), the endogenous antagonist, interrupts the binding of β-catenin to transcriptional factors Tcf/Lef-1. (g) Sonic hedgehog (Shh) signaling is activated in osteoblasts and regulated their proliferation, differentiation, as well as osteoclast formation, via focal adhesion kinase (FAK) signaling. Shh expression is positively correlated with phosphorylated FAK Tyr to increase mesenchymal proliferation and suture mesenchyme thickness via promotion of Msx2, and similarities are present between the expression of Shh, Msx2, and BMP expression during neonatal craniofacial suture development. Shh signaling indirectly induced osteoclast differentiation by upregulating osteoblasts expression of PTHrP, which promoted receptor activator of nuclear factor kappa B ligand (RANKL) expression via PKA and its target transcription factor CREB. (h) Micro-RNAs that participate in stimulation or inhibition of osteoblast differentiation and their target genes are represented. Among these, miR-133 targets the transcription factor Runx2, a known target of BMP/Smad signaling that promotes osteoblast differentiation. Whereas, miR-218 and miR-335-5p can down regulates Dkk and Sost to play role in the period from osteocyte to bone mineralization. On the other hand, miR-135a, miR-23a, miR-133a, miR-137, miR-217 target Smad5 and Runx2 to inhibit BMP signaling.

Automatic matches of the figure's words to Homo sapiens gene names (unchecked): EGF, SHH, PTH, SOST, SMO, APC, CTNNB1, TRAF6, HIP1, GLI1, HEY1, NFATC1, MSX2, SKI, HOXC8, 100187907, DAO
Automatic matches of the figure's words to Mus musculus gene names (unchecked): Egf, Shh, Pth, Sost, Smo, Apc, Mir218, Ctnnb1, Traf6, Hip1, Gli1, Hey1, cby, Nfatc1, Msx2, Ski, Hoxc8, Bsp, alp, Dao
